Left side:
- 3-hydroxy-L-kynurenine [3-hydroxy-L-kynurenine zwitterion]: CHEBI:58125; formula C10H12N2O4, charge 0; SMILES Nc1c(O)cccc1C(=O)C[C@H]([NH3+])C(=O)[O-]
- 3-phenylpyruvate [keto-phenylpyruvate]: CHEBI:18005; formula C9H7O3, charge -1; SMILES O=C([O-])C(=O)Cc1ccccc1
Right side:
- 4-(2-amino-3-hydroxyphenyl)-2,4-dioxobutanoate: CHEBI:157756; formula C10H8NO5, charge -1; SMILES Nc1c(O)cccc1C(=O)CC(=O)C(=O)[O-]
- L-phenylalanine [L-phenylalanine zwitterion]: CHEBI:58095; formula C9H11NO2, charge 0; SMILES [NH3+][C@@H](Cc1ccccc1)C(=O)[O-]
Reaction SMILES (left to right): NC1=C(O)C=CC=C1C(=O)C[C@H]([NH3+])C(=O)[O-].O=C([O-])C(=O)CC1=CC=CC=C1>>NC1=C(O)C=CC=C1C(=O)CC(=O)C(=O)[O-].[NH3+][C@@H](CC1=CC=CC=C1)C(=O)[O-]
Status: approved, chemically balanced.

Enzymes curated in Swiss-Prot (1 proteins, 1 organisms):
- Aedes aegypti (Yellowfever mosquito) (Culex aegypti): HKT, 3-hydroxykynurenine transaminase (Q0IG34; experimental; PMID:12220660)

Literature: PMID:12220660

These participants make up RHEA:82431: 3-hydroxy-L-kynurenine + 3-phenylpyruvate = 4-(2-amino-3-hydroxyphenyl)-2,4-dioxobutanoate + L-phenylalanine
